A drug

Properties:
- Formula: C20H34O5. C4H11NO3
- Exact mass: 475.3145
- Mol weight: 475.62

Efficacy:
- Oxytocic, Prostaglandin F receptor agonist

Targets:
- PTGFR

Pathways of the targets:
- Calcium signaling pathway (hsa04020)
- Neuroactive ligand-receptor interaction (hsa04080)

Class:
- Hormonal agent
- DG01961  Prostaglandin derivative
- DG01960  Prostaglandin F derivative

The drug described above: Dinoprost tromethamine (JAN/USP)
KEGG drug D01352
Also called: Prostin F2 alpha (TN)

Classification:
- Anatomical Therapeutic Chemical (ATC) classification > G GENITO URINARY SYSTEM AND SEX HORMONES > G02 OTHER GYNECOLOGICALS > G02A UTEROTONICS > G02AD Prostaglandins > G02AD01 Dinoprost
- Drug groups > Hormonal agent > DG01961  Prostaglandin derivative > DG01960  Prostaglandin F derivative > DG00447  Dinoprost
- Target-based classification of drugs > G Protein-coupled receptors > Rhodopsin family > Prostaglandin > PTGFR

Comment:
- Prostaglandin derivative
- Same as: C12786
- ATC code: G02AD01
- Chemical structure group: DG00447
- Product (DG00447): D00081<JP>

Cross-references:
- CAS: 38562-01-5
- PubChem: 7848415
- ChEBI: 31502
- LigandBox: D01352
- J-GLOBAL: J299.272H
